A KEGG ortholog group

Reactions catalysed
- IMP + Ammonia + NADP+ <=> GMP + NADPH + H+ (R01134)

Pathways
- Purine metabolism (map00230)
- Metabolic pathways (map01100)
- Nucleotide metabolism (map01232)

Functional classification
- Enzymes > 1. Oxidoreductases > 1.7  Acting on other nitrogenous compounds as donors > 1.7.1  With NAD+ or NADP+ as acceptor > 1.7.1.7  this ortholog

This ortholog is GMP reductase.
KEGG ortholog K26110
Symbol: guaB1
EC: 1.7.1.7

Genes in model organisms
- Mycobacterium tuberculosis H37Rv: guaB1

Cross-references
- COG: COG0516 COG0517
- GO: 0003920

References
- Knejzlik Z et al. The mycobacterial guaB1 gene encodes a guanosine 5'-monophosphate reductase with a cystathionine-beta-synthase domain. FEBS J 289:5571-5598 (2022) doi:10.1111/febs.16448
